ATG13 (ATG13 autophagy related 13 homolog (S. cerevisiae))
Signalling relations curated in SPIKE. Organism: Homo sapiens.

- Member of: ULK complex (complex)
- Upstream: ULK1 activates (+) ATG13 by phosphorylation [Chan 2009, PMID 18936157]
- Upstream: MTOR inhibits (-) ATG13 by phosphorylation [Jung 2009, PMID 19225151] [Ganley 2009, PMID 19258318] [Hosokawa 2009, PMID 19211835]
- Upstream: ULK2 activates (+) ATG13 by phosphorylation [Chan 2009, PMID 18936157]
- Upstream: ATG101 activates (+) ATG13 by physical interaction [Hosokawa 2009, PMID 19597335] [Mercer 2009, PMID 19287211]
- Downstream: ATG13 activates (+) ULK1 by physical interaction [Hosokawa 2009, PMID 19211835] [Jung 2009, PMID 19225151] [Ganley 2009, PMID 19258318]
- Downstream: ATG13 activates (+) RB1CC1 by physical interaction [Hosokawa 2009, PMID 19211835] [Jung 2009, PMID 19225151]
- Downstream: ATG13 activates (+) ULK2 by physical interaction [Jung 2009, PMID 19225151]
- Interacts with: HSBP1 (IP) [PMID 20562859]; TBK1 (IP) [PMID 20562859]; ATG101 (IP) [PMID 20562859]; RB1CC1 (IP) [PMID 20562859]; PRKDC (IP) [PMID 20562859]